MNXR132083: glutathione transferase

Reaction: S-(N-Allylthiocarbamoyl)glutathione (MNXM169044) = allyl isothiocyanate (MNXM40861) + glutathione (MNXM490899)
Not balanced or not checked.
EC numbers: 2.5.1.18 (glutathione transferase)

The same reaction in each source database:
- SABIO-RK 13498: Reduced glutathione + Allyl isothiocyanate = S-(N-Allylthiocarbamoyl)glutathione
